HMMF
KEGG compound C11488
Also called: N-Hydroxymethyl-N-methylformamide

Properties
* Formula: C3H7NO2
* Exact mass: 89.0477
* Mol weight: 89.09

Cross-references
* CAS: 20546-32-1
* PubChem: 13658
* ChEBI: 5593
* NIKKAJI: J397.555J
